# PurR regulon

Organism: Yersinia pestis KIM
Source: RegPrecise 3
Regulator type: Transcription factor
Regulation mode: repressor
Size: 30 genes in 20 operons
Method: comparative genomics reconstruction; positions are relative to the first gene's start codon

Regulated operons:
- purH-purD. Site: ACGCAATCGTTTTCGC at -111 (score 5.7). Genes: purH (y0502): phosphoribosylaminoimidazolecarboxamide formyltransferase / IMP cyclohydrolase; purD (y0501): phosphoribosylamine--glycine ligase.
- cvpA-purF. Site: ACGCAAACGTTTTCTT at -74 (score 5.9). Genes: cvpA (y1604): membrane protein required for colicin V production; purF (y1605): amidophosphoribosyltransferase.
- purE-purK. Site: ACGCAACCGTTTTCCT at -116 (score 5.5). Genes: purE (y1103): phosphoribosylaminoimidazole carboxylase catalytic subunit; purK (y1102): phosphoribosylaminoimidazole carboxylase ATPase subunit.
- purM-purN. Site: TCGCAAACGTTTGCCT at -242 (score 4.9). Genes: purM (y1407): phosphoribosylformylglycinamidine cyclo-ligase; purN (y1406): phosphoribosylglycinamide formyltransferase 1.
- purT. Site: ACGCAATCGTTTTCGT at -85 (score 5.9). Genes: purT (y2533): phosphoribosylglycinamide formyltransferase 2.
- purL. Site: ACGCAAACGGTTTCGT at -130 (score 5.9). Genes: purL (y1309): phosphoribosylformylglycinamidine synthase.
- guaB-guaA. Site: AGGCAATCGATTACGC at 6 (score 5.2). Genes: guaB (y1362): inosine-5'-monophosphate dehydrogenase; guaA (y1363): GMP synthase.
- pyrB-pyrI. Site: AGGTAATCGTTTGCTA at -322 (score 4.1). Genes: pyrB (y0161): aspartate carbamoyltransferase catalytic subunit; pyrI (y0162): aspartate carbamoyltransferase, regulatory subunit.
- yhhQ. Site: GCGCAAACGCGTATTA at -90 (score 3.8). Genes: yhhQ (y0408): conserved inner membrane protein.
- serA. Site: AGGCAATCGTTTGTAT at 9 (score 4.4). Genes: serA (y3301): D-3-phosphoglycerate dehydrogenase.
- carA-carB. Site: TCGCAACCGTTTACTC at -213 (score 5.1). Genes: carA (y3693): carbamoyl-phosphate synthase small subunit; carB (y3692): carbamoyl-phosphate synthase large subunit.
- prs. Site: AAGAAAACGTTTTCGC at -558 (score 5). Genes: prs (y2295): ribose-phosphate pyrophosphokinase.
- pyrD. Site: TCGCAAACGTTTACTT at -254 (score 5.4). Genes: pyrD (y2755): dihydroorotate dehydrogenase.
- glyA. Site: AGCCAATCGTTTGCGT at -324 (score 4.5). Genes: glyA (y1322): serine/glycine hydroxymethyltransferase.
- folD-ybcJ. Site: GGGCAGTCGCTTTCGA at -155 (score 3.8). Genes: folD (y1110): 5,10-methylene-tetrahydrofolate dehydrogenase; ybcJ (y1109): hypothetical protein.
- purR. Site: AGGCAAACGATTAACA at -62 (score 4.3). Genes: purR (y1950): purine nucleotide synthesis repressor.
- xanP. Site: GCGCAAACGATTGCTT at -18 (score 5.1). Genes: xanP (y0107): xanthine/uracil permease, NCS2 family.
- purB. Site: ACGCAAACGCTTACCT at 193 (score 5). Genes: purB (y1797): adenylosuccinate lyase.
- yjcD. Site: ACGGAAACGATTACGT at -73 (score 5). Genes: yjcD (y0239): putative xanthine/uracil permease.
- gcvT-gcvH-gcvP. Sites: GAGCAAAAGGTATCGT at -104 (score 4); AAGGTATCGTTTGCGT at -98 (score 3.8). Genes: gcvT (y3294): Glycine cleavage system, aminomethyltransferase (EC 2.1.2.10); gcvH (y3293): Glycine cleavage system, aminomethyl moiety carrier protein; gcvP (y3292): Glycine cleavage system, glycine decarboxylating dehydrogenase (EC 1.4.4.2).

Biological process: Purine metabolism
Effector: Hypoxanthine; Guanine
Regulator family: LacI
Regulator locus tag: y1950
Regulog: PurR - Enterobacteriales
